Organism: Streptococcus equi subsp. equi (strain 4047)

Member: Probable tRNA sulfurtransferase, gene thiI (SEQ_0997), UniProt C0M8U4, EC 2.8.1.4
  [ThiI sulfur-carrier protein]-S-sulfanyl-L-cysteine + a uridine in tRNA + 2 reduced [2Fe-2S]-[ferredoxin] + ATP + H(+) = [ThiI sulfur-carrier protein]-L-cysteine + a 4-thiouridine in tRNA + 2 oxidized [2Fe-2S]-[ferredoxin] + AMP + diphosphate [RHEA:24176]
  [ThiS sulfur-carrier protein]-C-terminal Gly-Gly-AMP + S-sulfanyl-L-cysteinyl-[cysteine desulfurase] + AH2 = [ThiS sulfur-carrier protein]-C-terminal-Gly-aminoethanethioate + L-cysteinyl-[cysteine desulfurase] + A + AMP + 2 H(+) [RHEA:43340]
  Location: Cytoplasm
  Evidence for the pathway: by sequence model

Pathway: thiamine diphosphate biosynthesis (cofactor biosynthesis) in Streptococcus equi subsp. equi (strain 4047).
